Regulog: NadQ - Rhodobacterales
Species: Rhodobacterales
Database: RegPrecise 3
Biological process: NAD biosynthesis
Regulator family: NadQ
Regulator type: Transcription factor
Regulation mode: repressor
Genomes: Oceanicaulis alexandrii HTCC2633 (4 genes); Hyphomonas neptunium ATCC 15444 (5 genes)
Most common sites: TTAGGCTCATGTAGAGCAAAA, AAATGCTCATATCGAGCATAA, AAATACTCATCCTGAGCATAA, TTATACTCAAATCGAGCATAA, AAATGCTCATCATGAGCAATA

Regulated gene orthologs, most conserved first:
- nadA (Quinolinate synthetase (EC 4.1.99.-)): 2 of 2 genomes (OA2633_14311, HNE_0692)
- nadB (L-aspartate oxidase (EC 1.4.3.16)): 2 of 2 genomes (OA2633_14306, HNE_0690)
- nadC (Quinolinate phosphoribosyltransferase [decarboxylating] (EC 2.4.2.19)): 2 of 2 genomes (OA2633_14301, HNE_0689)
- nadE (NAD synthetase (EC 6.3.1.5)): 2 of 2 genomes (OA2633_07784, HNE_2577)
- HNE_0691 (hypothetical protein): 1 of 2 genomes (HNE_0691)
